RHEA:60292: [histone H3]-lysine(27) N-trimethyltransferase

Enzyme classification: EC 2.1.1.356, [histone H3]-lysine(27) N-trimethyltransferase
Equation: L-lysyl(27)-[histone H3] + 3 S-adenosyl-L-methionine = N(6),N(6),N(6)-trimethyl-L-lysyl(27)-[histone H3] + 3 S-adenosyl-L-homocysteine + 3 H(+)
Left side:
- L-lysyl(27)-[histone H3]: GENERIC:15548; reactive part L-lysine residue (CHEBI:29969, position 27)
- 3 x S-adenosyl-L-methionine [S-adenosyl-L-methionine zwitterion]: CHEBI:59789; formula C15H23N6O5S, charge 1; SMILES C[S+](CC[C@H]([NH3+])C(=O)[O-])C[C@H]1O[C@@H](n2cnc3c(N)ncnc32)[C@H](O)[C@@H]1O
Right side:
- N(6),N(6),N(6)-trimethyl-L-lysyl(27)-[histone H3]: GENERIC:15535; reactive part N(6),N(6),N(6)-trimethyl-L-lysine residue (CHEBI:61961, position 27)
- 3 x S-adenosyl-L-homocysteine [S-adenosyl-L-homocysteine zwitterion]: CHEBI:57856; formula C14H20N6O5S, charge 0; SMILES Nc1ncnc2c1ncn2[C@@H]1O[C@H](CSCC[C@H]([NH3+])C(=O)[O-])[C@@H](O)[C@H]1O
- 3 x H(+) [hydron]: CHEBI:15378; formula H, charge 1; SMILES [H+]
Reaction SMILES (left to right): *N[C@@H](CCCC[NH3+])C(*)=O.C[S+](CC[C@H]([NH3+])C(=O)[O-])C[C@H]1O[C@@H](N2C=NC3=C2N=CN=C3N)[C@H](O)[C@@H]1O.C[S+](CC[C@H]([NH3+])C(=O)[O-])C[C@H]1O[C@@H](N2C=NC3=C2N=CN=C3N)[C@H](O)[C@@H]1O.C[S+](CC[C@H]([NH3+])C(=O)[O-])C[C@H]1O[C@@H](N2C=NC3=C2N=CN=C3N)[C@H](O)[C@@H]1O>>*N[C@@H](CCCC[N+](C)(C)C)C(*)=O.NC1=NC=NC2=C1N=CN2[C@@H]1O[C@H](CSCC[C@H]([NH3+])C(=O)[O-])[C@@H](O)[C@H]1O.NC1=NC=NC2=C1N=CN2[C@@H]1O[C@H](CSCC[C@H]([NH3+])C(=O)[O-])[C@@H](O)[C@H]1O.NC1=NC=NC2=C1N=CN2[C@@H]1O[C@H](CSCC[C@H]([NH3+])C(=O)[O-])[C@@H](O)[C@H]1O.[H+].[H+].[H+]
Status: approved, chemically balanced.
Gene Ontology function: GO:0140951 histone H3K27 trimethyltransferase activity
Cross-references: MetaCyc RXN-20618
Comment: Multi-step reaction: RHEA:60296 + RHEA:60300 + RHEA:60304
Specific form of: L-lysyl-[protein] + 3 S-adenosyl-L-methionine = N(6),N(6),N(6)-trimethyl-L-lysyl-[protein] + 3 S-adenosyl-L-homocysteine + 3 H(+) (RHEA:54192)

Enzymes curated in Swiss-Prot (22 proteins, 15 organisms):
- Homo sapiens (Human): EZH2, Histone-lysine N-methyltransferase EZH2 (Q15910; experimental; PMID:22323599, PMID:26581166, PMID:30923826); EZH1, Histone-lysine N-methyltransferase EZH1 (Q92800; experimental; PMID:19026781)
- Mus musculus (Mouse): Ezh1, Histone-lysine N-methyltransferase EZH1 (P70351; experimental; PMID:19026780); Ezh2, Histone-lysine N-methyltransferase EZH2 (Q61188; experimental; PMID:16717091)
- Thermochaetoides thermophila (strain DSM 1495 / CBS 144.50 / DAOM 24625 / IMI 039719) (Chaetomium thermophilum): EZH2, Histone-lysine N-methyltransferase EZH2 (G0SDW4; physiological direction left-to-right; experimental; PMID:26472914, PMID:28607149)
- Arabidopsis thaliana (Mouse-ear cress): MEA, Histone-lysine N-methyltransferase MEDEA (O65312; by sequence model); EZA1, Histone-lysine N-methyltransferase EZA1 (Q9ZSM8; by sequence model)
- Bos taurus (Bovine): EZH1, Histone-lysine N-methyltransferase EZH1 (A7E2Z2; by similarity)
- Caenorhabditis elegans: mes-2, Histone-lysine N-methyltransferase mes-2 (O17514)
- Danio rerio (Zebrafish) (Brachydanio rerio): ezh2, Histone-lysine N-methyltransferase EZH2 (Q08BS4; by similarity)
- Drosophila melanogaster (Fruit fly): E(z), Histone-lysine N-methyltransferase E(z) (P42124)
- Macaca fascicularis (Crab-eating macaque) (Cynomolgus monkey): EZH2, Histone-lysine N-methyltransferase EZH2 (Q4R381; by similarity)
- Oryza sativa subsp. indica (Rice): EZ1, Histone-lysine N-methyltransferase EZ1 (Q84UI6; by sequence model)
- Oryza sativa subsp. japonica (Rice): EZ1, Histone-lysine N-methyltransferase EZ1 (Q10MI4; by sequence model); CLF, Histone-lysine N-methyltransferase CLF (Q5VN06; by sequence model)
- Pongo abelii (Sumatran orangutan) (Pongo pygmaeus abelii): EZH1, Histone-lysine N-methyltransferase EZH1 (Q5RDS6; by similarity)
- Xenopus laevis (African clawed frog): ezh2-b, Histone-lysine N-methyltransferase EZH2 (Q4V863; by similarity); ezh2-a, Histone-lysine N-methyltransferase EZH2 (Q98SM3; by similarity)
- Xenopus tropicalis (Western clawed frog) (Silurana tropicalis): ezh2, Histone-lysine N-methyltransferase EZH2 (Q28D84; by similarity)
- Zea mays (Maize): EZ3, Histone-lysine N-methyltransferase EZ3 (Q8S4P4; by sequence model); EZ2, Histone-lysine N-methyltransferase EZ2 (Q8S4P5; by sequence model); EZ1, Histone-lysine N-methyltransferase EZ1 (Q8S4P6; by sequence model)

Literature: PMID:21317239, PMID:15231737, PMID:12435631, PMID:19026780, PMID:12351676, PMID:17200670
